L-asparagine degradation I

Organism: Escherichia coli K-12 MG1655
Source: EcoCyc 27.1

Reaction steps:
1. L-asparagine + H2O => L-aspartate + ammonium (EC 3.5.1.38, 3.5.1.1; ASPARAGHYD-RXN; location: periplasmic space (sensu Gram-negative Bacteria), cytosol)
   enzyme: L-asparaginase, encoded by ansA (b1767); activated by L-asparagine (allosteric); inhibited by 5-diazo-4-oxo-norvaline (competitive), L-2-amino-2-carboxyethane-sulfonamide (competitive), 5-diazo-4-oxo-norvaline, L-asparagine, diacetyl; Km L-asparagine 3500 µM; evidence: experimental, PMID 5339624, 4595199, 17451745. Note: The enzyme exhibits strong positive cooperativity with a Hill coefficient of 2.6. Half maximal velocity is achieved at 1.2 mM L-asparagine [PMID 17451745].
   enzyme: L-asparaginase, encoded by ansB (b2957); inhibited by L-aspartate (competitive), L-asparagine; Km L-asparagine 30 µM, L-glutamine 3950 µM, L-asparagine 15 µM, L-asparagine 2580 µM, β-L-aspartylhydroxamate 35 µM, β-L-aspartylhydroxamate 122 µM, L-glutamine 3500 µM; kcat L-asparagine 59.77 /s, L-glutamine 0.51 /s, β-L-aspartylhydroxamate 29 /s, β-L-aspartylhydroxamate 33 /s, L-asparagine 24 /s, L-asparagine 31 /s; evidence: experimental, PMID 3334241, 4962587, 5339624, 1521538, 1821783, 15477079, 11106175, 25309524, 29101342. Note: Initially, only the enzyme from E. coli B was purified and studied; e.g. [PMID 4895020].  Kinetic data has also been measured for the clinically utilized form of E. coli asparaginase, Elspar. The enzyme shows cooperativity with a Hill coefficient of 1.5 [PMID 26142822].
   enzyme: asparaginase, encoded by iaaA (b0828); Km L-asparagine 22200 µM, L-asparagine 4000 µM; kcat L-asparagine 500.9 /s; evidence: experimental, PMID 11988085, 15265041, 37095066

Genes (3): ansA, ansB, iaaA

Identifier: ASPARAGINE-DEG1-PWY
Pathway class: Asparagine Degradation
Evidence: experimental
References: PMID 6339481

Summary:
L-asparagine can serve as the sole source of carbon and nitrogen for E. coli [PMID 3514575, 6339481]. Asparaginase hydrolyzes L-asparagine, generating ammonia and L-aspartate. 

E. coli encodes three enzymes with asparaginase activity [PMID 5339624, 4962587, 11053866]. However, only one of them, L-asparaginase 1, has been shown to be required for utilization of L-asparagine. This cytoplasmic enzyme does not appear to be regulated at the level of transcription, but it is allosterically activated by L-asparagine [PMID 17451745], thus ensuring that L-asparagine is only utilized as a source of carbon and nitrogen when excess amounts beyond the normal protein synthesis requirements are available.

A second cytoplasmic enzyme, isoaspartyl dipeptidase / asparaginase 3, has only low levels of asparaginase activity and may thus not normally be involved in this process.

The periplasmic asparaginase, L-asparaginase 2, is highly active. Its expression is induced by anaerobiosis via Fnr, indicating that its primary function may be the generation of fumarate as an electron acceptor during anaerobic respiration [PMID 2407723]. Interestingly, this enzyme has been used as a treatment for cancer [PMID 9768345, 20423302]. In humans, asparaginase causes rapid decline of plasma and cerebrospinal fluid L-asparagine levels when administered to patients with acute lymphoblastic leukemia, resulting in selective toxicity to malignant lymphoblasts, which have a relatively high nutritional requirement for this amino acid.

Review: Reitzer, L. Catabolism of Amino Acids and Related Compounds, Module 3.4.7
